# The Quinine-based Chloride Ion Transporter (Q-CIT) Family (TC 2.B.104)

Transporter Classification Database family. Class 2: Electrochemical Potential-driven Transporters; subclass 2.B: Nonribosomally synthesized porters.

The Quinine-based Chloride Ion Transporter (Q-CIT) Family

Quinine-based chloride ion transporters 8 and 9 have been reported by Akhtar et al. 2020. The design combines the conformational rigidity of quinines and the anion-binding capability of thiourea or squaramide units to form an anion-binding pocket. NMR titrations showed that the compounds have a higher affinity for chloride ions than for Br, I and NO3. pH-dependent chloride transport was observed for all these compounds. Protonation of the quinidine N-atom at lower pH increased the extent of hydrogen bonding with anions, thereby increasing anion transport (see the figure below). The ratios of EC50 for pH 7.2/pH 5.5 for 8b and 9b were 5.3 and 8.9, respectively. This observation correlates with the corresponding pKa values of 8b (6.99) and 9b (6.96). The protonation of the nitrogen atom at low pH results in the enhancement of chloride transport. Mechanistic studies suggested H+/Cl co-transport at pH 7.2.

(a) Structures of quinine-based ion transporters. (b) pH-dependent enhancement of chloride binding due to protonation of the amino group.